Left side:
- (-)-dauca-4(11),8-diene [(−)-dauca-4(11),8-diene]: CHEBI:234437; formula C15H24, charge 0; SMILES CC1=CC[C@@]2(C)CCC(=C(C)C)[C@@H]2CC1
- 4 x reduced [NADPH--hemoprotein reductase]: GENERIC:11964; reactive part FMNH2 (CHEBI:57618)
- 4 x O2 [dioxygen]: CHEBI:15379; formula O2, charge 0; SMILES O=O
Right side:
- (8R,9S)-8,9-epoxydauca-4(11)ene-8-oate: CHEBI:234454; formula C15H21O3, charge -1; SMILES CC(C)=C1CC[C@]2(C)C[C@@H]3O[C@]3(C(=O)[O-])CC[C@@H]12
- 4 x oxidized [NADPH--hemoprotein reductase]: GENERIC:11965; reactive part FMN (CHEBI:58210)
- 5 x H2O [water]: CHEBI:15377; formula H2O, charge 0; SMILES O
- 5 x H(+) [hydron]: CHEBI:15378; formula H, charge 1; SMILES [H+]
Reaction SMILES (left to right): [H][C@@]12CCC(C)=CC[C@@]1(C)CCC2=C(C)C.CC1=C(C)C=C2C(=C1)NC1=C(NC(=O)NC1=O)N2C[C@H](O)[C@H](O)[C@H](O)COP(=O)([O-])[O-].CC1=C(C)C=C2C(=C1)NC1=C(NC(=O)NC1=O)N2C[C@H](O)[C@H](O)[C@H](O)COP(=O)([O-])[O-].CC1=C(C)C=C2C(=C1)NC1=C(NC(=O)NC1=O)N2C[C@H](O)[C@H](O)[C@H](O)COP(=O)([O-])[O-].CC1=C(C)C=C2C(=C1)NC1=C(NC(=O)NC1=O)N2C[C@H](O)[C@H](O)[C@H](O)COP(=O)([O-])[O-].O=O.O=O.O=O.O=O>>[H][C@@]12CC[C@@]3(C(=O)[O-])O[C@H]3C[C@@]1(C)CCC2=C(C)C.CC1=C(C)C=C2C(=C1)/N=C1/C(=O)[N-]C(=O)N=C1N2C[C@H](O)[C@H](O)[C@H](O)COP(=O)([O-])[O-].CC1=C(C)C=C2C(=C1)/N=C1/C(=O)[N-]C(=O)N=C1N2C[C@H](O)[C@H](O)[C@H](O)COP(=O)([O-])[O-].CC1=C(C)C=C2C(=C1)/N=C1/C(=O)[N-]C(=O)N=C1N2C[C@H](O)[C@H](O)[C@H](O)COP(=O)([O-])[O-].CC1=C(C)C=C2C(=C1)/N=C1/C(=O)[N-]C(=O)N=C1N2C[C@H](O)[C@H](O)[C@H](O)COP(=O)([O-])[O-].[H]O[H].[H]O[H].[H]O[H].[H]O[H].[H]O[H].[H+].[H+].[H+].[H+].[H+]
Status: approved, chemically balanced.

Enzymes curated in Swiss-Prot (1 proteins, 1 organisms):
- Aspergillus terreus (strain NIH 2624 / FGSC A1156): astB, Cytochrome P450 monooxygenase astB (Q0CPG7; physiological direction left-to-right; experimental; PMID:29995859)

Literature: PMID:29995859

These participants make up RHEA:85539: (-)-dauca-4(11),8-diene + 4 reduced [NADPH--hemoprotein reductase] + 4 O2 = (8R,9S)-8,9-epoxydauca-4(11)ene-8-oate + 4 oxidized [NADPH--hemoprotein reductase] + 5 H2O + 5 H(+)
